Kim2021 - Development of a Genome-Scale Metabolic Model and Phenome Analysis of the Probiotic Escherichia coli Strain Nissle 1917 (BioModels BIOMD0000001062): Aflatoxin biosynthesis
Organism: Escherichia coli
1 reaction and 4 genes.
The model assigns no subsystems; reactions are grouped by the KEGG pathway of their KEGG reaction, so a group may be only a fragment of its pathway.

reaction | equation | compartment | EC | gene rule | PMID
Acetyl-CoA carboxylase | Acetyl-CoA + ATP + Bicarbonate => Malonyl CoA + ADP + H+ + Phosphate | cytosol | 6.4.1.2 | accD and accB and accC and accA | -

Genes: accD, accB, accC, accA